Caption: (A) The Raetz pathway of lipid A biosynthesis. (B) Accumulation of lipid X in psgA-/psgB1-deficient E. coli. Left panel shows lipids from WT strain, whereas the right panel shows lipids from the psgA-/psgB1-deficient strain. Accumulation of lipid X is indicated with a red circle. Adapted from the original image by Nishijima et al. (ref. 10). (C) LpxH activity can be detected either through phosphate release via an AaLpxE-coupled malachite green assay (purple path) or through detection of UMP using the Promega UMP/CMP-Glo™ Glycosyltransferase Assay (green path). Modified from the original image by Lee et al. (ref. 30)
Paper: From Obscurity to Opportunity: LpxH Emerges as a Promising Antibiotic Target in the Battle Against Gram-Negative Pathogens. Patrick A. Dome, et al. ACS Infect Dis. 2025 Nov 14;11(11). PMC12648303, F1
Pathway figure: Lipid A biosynthesis and non-radioactive LpxH activity assays
